MNXR127499: carboxylesterase

Reaction: 1,2,3-tri-(9Z-octadecenoyl)-glycerol + H2O = (9Z)-octadecenoate + H(+) + 1,2-di-(9Z-octadecenoyl)-sn-glycerol
Mass and charge balanced.
Compounds:
- 1,2,3-tri-(9Z-octadecenoyl)-glycerol (MNXM1107758; chebi:53753), C57H104O6, charge 0, SMILES CCCCCCCC/C=C\CCCCCCCC(=O)OCC(COC(=O)CCCCCCC/C=C\CCCCCCCC)OC(=O)CCCCCCC/C=C\CCCCCCCC
- H2O (WATER; mnx:WATER), H2O, charge 0, SMILES [H]O[H]
- (9Z)-octadecenoate (MNXM1364393; chebi:30823), C18H33O2, charge -1, SMILES CCCCCCCC/C=C\CCCCCCCC(=O)[O-]
- H(+) (MNXM1; mnx:PROTON), H, charge 1, SMILES [H+]
- 1,2-di-(9Z-octadecenoyl)-sn-glycerol (MNXM741599; chebi:52333), C39H72O5, charge 0, SMILES CCCCCCCC/C=C\CCCCCCCC(=O)OC[C@H](CO)OC(=O)CCCCCCC/C=C\CCCCCCCC
EC numbers: 3.1.1.1 (carboxylesterase); 3.1.1.3 (triacylglycerol lipase)

The same reaction in each source database:
- Rhea 39931: 1,2,3-tri-(9Z-octadecenoyl)-glycerol + H2O = 1,2-di-(9Z-octadecenoyl)-sn-glycerol + (9Z)-octadecenoate + H(+)
- SABIO-RK 10298: H2O + Trioleoylglycerol = Oleate + sn-1,2-Dioleoylglycerol
